Automatic matches of the figure's words to Homo sapiens gene names (unchecked): INHBA, TGFB2, TGFB1, BMPR1B, ACVR2A, SKI, MRAS, SMURF1, GRB2, RRAS, MAP2K2, FOXH1, RUNX2, HDAC1, RUNX3, NKX2-5, PITX2, TLX2, GSC, IRF7, NODAL
Automatic matches of the figure's words to Mus musculus gene names (unchecked): Inhba, Tgfb2, Tgfb1, Bmpr1b, Acvr2a, Ski, ras, Mras, Smurf1, Grb2, Rras, Smad7, Map2k2, Smurf2, Smad4, Smad6, Foxh1, Runx2, Hdac1, Runx3, Nkx2-5, Pitx2, Tlx2, Gsc, Irf7, Nodal

Caption: Known and novel BP associations in the TGFβ signalling pathway. Genes with known associations with BP are indicated in cyan. Genes with novel associations with BP reported in this study are indicated in red. TGFβ pathway was derived from an ingenuity canonical pathway. BP: Blood Pressure.
Paper: Genetic analysis of over one million people identifies 535 new loci associated with blood pressure traits. Evangelos Evangelou, et al. Nat Genet. 2018 Oct;50(10):1412-1425. PMC6284793, F8
Pathway figure: Known and novel BP associations in the TGFB signalling pathway
